A drug

## Properties
Formula: C50H78N10O11
Exact mass: 994.5852
Mol weight: 995.21

## Efficacy
Antineoplastic, Receptor tyrosine kinase inhibitor

## Targets
ERBB2 (HER2, CD340)

## Class
Antineoplastic
DG01918  Tyrosine kinase inhibitor
DG01917  Receptor tyrosine kinase inhibitor
DG03158  HER2 inhibitor

This drug is Nelipepimut-S (USAN).
KEGG drug D10344
Also called: Neuvax

## Classification
Drug groups > Antineoplastic > DG01918  Tyrosine kinase inhibitor > DG01917  Receptor tyrosine kinase inhibitor > DG03158  HER2 inhibitor
Target-based classification of drugs > Protein kinases > Receptor tyrosine kinases (RTK) > EGFR family > ERBB2 (HER2, CD340)

## Comment
Cancer immunotherapy for prevention and delay of cancer recurrence

## Cross-references
CAS: 160212-35-1
PubChem: 172232438
